Uxs1 (MGI:MGI:1915133)
Organism: Mus musculus
Type: Gene Ontology causal activity model

Other statements:
- Uxs1 (located in mitochondrion) [high throughput direct assay: PMID 18614015]